Organism: Halobacterium salinarum (strain ATCC 29341 / DSM 671 / R1)

Sub-pathway: riboflavin from 2-hydroxy-3-oxobutyl phosphate and 5-amino-6-(D-ribitylamino)uracil
Step 1 of 2: 6,7-dimethyl-8-ribityllumazine synthase, gene ribH (OE_1946R), UniProt B0R3T7, EC 2.5.1.78
  (2S)-2-hydroxy-3-oxobutyl phosphate + 5-amino-6-(D-ribitylamino)uracil = 6,7-dimethyl-8-(1-D-ribityl)lumazine + phosphate + 2 H2O + H(+) [RHEA:26152]
  Function: Catalyzes the formation of 6,7-dimethyl-8-ribityllumazine by condensation of 5-amino-6-(D-ribitylamino)uracil with 3,4-dihydroxy-2-butanone 4-phosphate. This is the penultimate step in the biosynthesis of riboflavin.
  Evidence for the pathway: by sequence model

Pathway: riboflavin biosynthesis (cofactor biosynthesis) in Halobacterium salinarum (strain ATCC 29341 / DSM 671 / R1).
